Pathway figure: HS potential inhibitory mechanism of GA via TGFB/Smad signaling pathway
Paper: Gallic Acid Treats Hypertrophic Scar in Rabbit Ears via the TGF-β/Smad and TRPC3 Signaling Pathways. Qiannan Li, et al. Pharmaceuticals (Basel). 2023 Nov;16(11). PMC10675562, F6
Candidate Homo sapiens genes, from OCR of the figure and alias matching: SMAD4, SMAD2, SMAD3, SMAD7

Caption: The HS potential inhibitory mechanism of GA via TGF-β/Smad signaling pathway. (I, type I receptors; II, type II receptors; GA, gallic acid; TF, the DNA transcription factor.)
